# Sulfamethazine (USP)
KEGG drug D02436
Also called: Sulfadimidine (INN)

Properties:
Formula: C12H14N4O2S
Exact mass: 278.0837
Mol weight: 278.33

Efficacy:
Antibacterial, Folic acid biosynthesis inhibitor

Targets:
dihydropteroate synthase

Class:
Antibacterial
DG01787  Sulfonamide antibacterial
DG01784  Short-acting sulfonamide

Classification:
Anatomical Therapeutic Chemical (ATC) classification > J ANTIINFECTIVES FOR SYSTEMIC USE > J01 ANTIBACTERIALS FOR SYSTEMIC USE > J01E SULFONAMIDES AND TRIMETHOPRIM > J01EB Short-acting sulfonamides > J01EB03 Sulfadimidine
Drug groups > Antibacterial > DG01787  Sulfonamide antibacterial > DG01784  Short-acting sulfonamide > DG00597  Sulfadimidine
Antimicrobials > Antibacterials > Folic acid biosynthesis inhibitor > Short-acting sulfonamide

Comment:
Same as: C19530
ATC code: J01EB03
Chemical structure group: DG00597

Cross-references:
CAS: 57-68-1
PubChem: 7849494
ChEBI: 102265
LigandBox: D02436
NIKKAJI: J106.516E
